Pathway analysis and molecular interactions of focus genes AKT, CTNNB1, GAB2, and SERPINE1 (hightlighted in pink)
Reverse-phase protein array analysis to identify biomarker proteins in human pancreatic cancer. Yu-Jing Huang, et al. Dig Dis Sci. ;59(5):968-975. PMC3995856, F4

Pathway analysis and molecular interactions of focus genes AKT, CTNNB1, GAB2, and SERPINE1 (hightlighted in pink). Arrows indicate the direction of signaling. The signaling pathway model was made with Ingenuity Pathway Analysis software

Possible Homo sapiens genes, matched automatically to the figure's text: CNKSR1, PTPN13, MST1R, INPP4B, DOCK6, YAP1, ACAP1, PIK3CB, CTNNB1, GAB2, HSPB8, SERPINE1, PFKFB1, UXS1, PIK3R6
